EIF2AK4
Type: protein
Organism: Homo sapiens
Identifier: Q9P2K8
Protein name: eIF-2-alpha kinase GCN2

Curated causal relations that act on it:
- DNAJC3 (DnaJ homolog subfamily C member 3) down-regulates the activity of EIF2AK4 by binding.
  Evidence (PMID 25329545; Homo sapiens, HeLa cell): we show that p58IPK is a general inhibitor of the eIF2 kinases in that it also interacts with GCN2